Transcription factor: USF2 (upstream transcription factor 2, c-fos interacting)
Species: Homo sapiens
Database: HTRIdb
Content: experimentally verified transcription factor binding to human genes, grouped by technique and paper

Avidin/Biotin-conjugated DNA Binding Assay, PMID 12057991 (1):
PTGS2

Chromatin Immunoprecipitation, PMID 12663044 (1):
CYP1A2

Chromatin Immunoprecipitation, PMID 15208653 (1):
CDK4

Chromatin Immunoprecipitation, PMID 15242350 (1):
HMOX1

Chromatin Immunoprecipitation, PMID 16488890 (1):
P4HA1

Dnase I Footprinting, PMID 21050451 (1):
CEACAM1

Electrophoretic Mobility Shift Assay, PMID 11085749 (1):
- HOXB4 (homeobox B4)

Electrophoretic Mobility Shift Assay, PMID 11776974 (1):
TGFB2

Electrophoretic Mobility Shift Assay, PMID 12044867 (1):
TERT

Electrophoretic Mobility Shift Assay, PMID 14514691 (1):
DCK

Electrophoretic Mobility Shift Assay, PMID 14669984 (1):
CTSB

Electrophoretic Mobility Shift Assay, PMID 15042619 (1):
- AR (androgen receptor)

Electrophoretic Mobility Shift Assay, PMID 18165439 (1):
SF1

Electrophoretic Mobility Shift Assay, PMID 9774437 (1):
TCN2
